MAGEA6: pathway-derived functional interactions
Reactome functional interaction network. Organism: Homo sapiens.

- MAGEA6 is acted on by [expression control] EP300, FOXA1, FOXA2, MAFF, MAFK, RXRA.